Caption: Fig. 1. The glycolytic pathway in E.coli. The phosphoenolpyruvate (PEP) phosphotransferase system (PTS) is the usual route of glucose uptake and phosphorylation in E.coli. Genes of the glycolytic enzymes responsible for each reaction are shown. Glucokinase encoded by glk may act to phosphorylate glucose generated internally ().
Paper: Expression of the glucose transporter gene, ptsG, is regulated at the mRNA degradation step in response to glycolytic flux in Escherichia coli. Keiko Kimata, et al. EMBO J. 2001 Jul 2;20(13):3587-3595. PMC125514, F1
Pathway figure: Expression of the glucose transporter gene, ptsG, is regulated at the mRNA degradation step in response to glycolytic flux in Escherichia coli
